GART
Type: protein
Organism: Homo sapiens
Identifier: P22102
Protein name: Trifunctional purine biosynthetic protein adenosine-3

Curated causal relations that act on it:
- pemetrexed (chemical) down-regulates GART by chemical inhibition.
  Evidence (Other; Homo sapiens; Selleck)
- pemetrexed disodium (chemical) down-regulates the activity of GART by chemical inhibition.
  Evidence (PMID 14596699; Homo sapiens, non-small cell lung cancer cell): Thymidylate synthase, the primary target of pemetrexed,9 is a fo-late-dependent enzyme that catalyzes the transformation of deoxyuri-dine monophosphate to deoxythymidine monophosphate. Inhibi-tion of TS results in decreased levels of thymidine, which is necessary for DNA synthesis. In addition to TS, pemetrexed inhibits DHFR, aminoimidazole carboxamide ribonucleotide formyltransferase (AICARFT), and glycinamide ribonucleotide formyltransferase (GARFT).